1,4,7-triazacyclononane
Homo sapiens, Comparative Toxicogenomics Database, MeSH C075712

1,4,7-triazacyclononane results in increased expression of protein:
- GPX1, NFE2L2 (PMID 32869927)

1,4,7-triazacyclononane results in decreased expression of protein:
- CAT (PMID 32869927)

Effects on cell and tissue processes:
- 1,4,7-triazacyclononane affects cellular metabolic process, in Hep G2 Cells (PMID 32869927)
